PI3K/AKT/mTOR signaling pathway in breast cancer
Tumor microenvironment and key signaling pathways in breast cancer progression and therapy resistance: A review. Rui Li, et al. Biomol Biomed. 2026 May 5;26(9). PMC13170727, F2

PI3K/AKT/mTOR signaling pathway in breast cancer. This diagram illustrates the activation of PI3K signaling by cancer-associated fibroblasts and other tumor cells in breast cancer. PI3K phosphorylates and converts PIP2 into PIP3, leading to AKT activation and subsequent mTORC1 signaling. Metabolic alterations and hypoxia enhance cell proliferation and survival by upregulating this pathway, which promotes glucose uptake, glycolysis, lipogenesis, and angiogenesis. Tumor-derived miRNAs and VEGF influence endothelial and immune cells within the breast tumor microenvironment, contributing to immune suppression and neovascularization. Abbreviations: AKT: Protein kinase B; ATP: Adenosine triphosphate; CAFs: Cancer-associated fibroblast(s); CXCL12: C-X-C motif chemokine ligand 12; IL-6: Interleukin-6; mTORC1: Mechanistic target of rapamycin complex 1; PI3K: Phosphoinositide 3-kinase; PIP3: Phosphatidylinositol (3,4,5)-trisphosphate; TME: Tumor microenvironment; VEGF: Vascular endothelial growth factor
